Organism: Homo sapiens
Source: miRTarBase
Content: experimentally tested microRNA to target interactions; genes are those of the organism named

Repressed targets with strong evidence (3):
- PDZD8 (PDZ domain containing 8): Luciferase reporter assay, Western blotting, qRT-PCR; PMID 33049714
- CHD9 (chromodomain helicase DNA binding protein 9): Luciferase reporter assay, Western blotting, qRT-PCR; PMID 33049714
- IGFBP5 (insulin like growth factor binding protein 5): Luciferase reporter assay, qRT-PCR, Western blot; PMID 25990270

Weak evidence from HITS-CLIP, PMID 23313552 (2):
- APP (amyloid beta precursor protein)
- JARID2 (jumonji and AT-rich interaction domain containing 2)

Weak evidence from HITS-CLIP, PMID 23824327 (4):
BBS1, BCL10, LETM2, NPR1

Weak evidence from PAR-CLIP, PMID 20371350 (4):
- NUFIP2 (nuclear FMR1 interacting protein 2)
- CSRP3 (cysteine and glycine rich protein 3)
- DCAF10 (DDB1 and CUL4 associated factor 10)
- ZNF689 (zinc finger protein 689)

Weak evidence from PAR-CLIP, PMID 21572407 (3):
- UBXN2A (UBX domain protein 2A)
- SAR1A (secretion associated Ras related GTPase 1A)
- PRRG4 (proline rich and Gla domain 4)

Weak evidence from PAR-CLIP, PMID 22012620 (6):
ANKRD13C-DT, MTRNR2L10, MTRNR2L11, MTRNR2L3, MTRNR2L7, NONO

Weak evidence from PAR-CLIP, PMID 22100165 (1):
VPS50

Weak evidence from PAR-CLIP, PMID 23446348 (3):
MGAT4A FEM1B ZNRF2

Weak evidence from PAR-CLIP, PMID 23592263 (21):
- PPP1R11 (protein phosphatase 1 regulatory inhibitor subunit 11)
- IFNLR1 (interferon lambda receptor 1)
- PHYKPL (5-phosphohydroxy-L-lysine phospho-lyase)
- BTF3L4 (basic transcription factor 3 like 4)
- AHCYL2 (adenosylhomocysteinase like 2)
- LIMD2 (LIM domain containing 2)
- BTG2 (BTG anti-proliferation factor 2)
- BZW1 (basic leucine zipper and W2 domains 1)
- HAAO (3-hydroxyanthranilate 3,4-dioxygenase)
- SET (SET nuclear proto-oncogene)
- ARIH2 (ariadne RBR E3 ubiquitin protein ligase 2)
- FAM217B (family with sequence similarity 217 member B)
- ISCA1 (iron-sulfur cluster assembly 1)
- HRK (harakiri, BCL2 interacting protein)
- BCL3 (BCL3 transcription coactivator)
- TNPO2 (transportin 2)
- UBE2Q1 (ubiquitin conjugating enzyme E2 Q1)
- TAOK1 (TAO kinase 1)
- GNL1 (G protein nucleolar 1)
- NDUFA2 (NADH:ubiquinone oxidoreductase subunit A2)
- TNFAIP1 (TNF alpha induced protein 1)

Weak evidence from PAR-CLIP, PMID 24398324 (1):
- KCTD10 (potassium channel tetramerization domain containing 10)

Weak evidence from PAR-CLIP, PMID 26701625 (17):
ADGRL1 BCL2L1 CD44 DAB2IP HOXA7 ICOSLG MDFI MLX NACC1 NFIC NUDT8 PEA15 PLEKHG5 PTPN9 TK1 TPM3 VPS26B

Weak evidence from PAR-CLIP, PMID 27292025 (5):
- IGSF8 (immunoglobulin superfamily member 8)
- LDLR (low density lipoprotein receptor)
- MICAL2 (microtubule associated monooxygenase, calponin and LIM domain containing 2)
- NDUFAF3 (NADH:ubiquinone oxidoreductase complex assembly factor 3)
- TLN1 (talin 1)

microRNA: hsa-miR-197-5p
